EV release from cardiac cells and their functional effects
Homo sapiens pathway, WikiPathways WP3297
Classified as: aortic smooth muscle cell; monocyte; regulatory pathway; fibroblast; cardiac muscle cell; aortic endothelial cell; endothelial cell; microvascular endothelial cell

Summary of reported extracellular vesicle (EV) release from cardiac cells in culture and their functional effects. EV release has been reported in numerous cell lines and primary cultures, both at baseline and in response to stimuli. Transfer of EVs between cell types has been demonstrated as well as delivery of cargo.

Note that this pathway represents a review of multiple studies in multiple organisms. This pathway displays the human orthologs.

HUVEC: human aortic endothelial cell

HMEC-1: human microvascular endothelial cell

HASMC: human aortic smooth muscle cell

NRVM: neonatal rat ventricular myocyte.


Adapted from Danielson KM, Das S. Extracellular Vesicles in Heart Disease: Excitement for the Future? Exosomes Microvesicles, 2014..

Interactions (the order is not curated; it follows the arrows of the diagram):
1. cell -> MIR150 (PMID 20603081)
2. MIR150 -| MYB
3. MYB -> Migration
4. (Homocysteine, Ox-LDL) -> cell (PMID 19555663)
5. PRL -> MIR146A (PMID 23619365)
6. MIR146A -> hsa-miR-146a-5p (PMID 23619365)
7. hsa-miR-146a-5p -| ERBB4 (PMID 23619365)
8. ERBB4 -> Decreased metabolic activity
9. KLF2 -> (MIR143, hsa-miR-145-5p) (PMID 22327366)
10. (MIR143, hsa-miR-145-5p) -| Multiple targets (PMID 22327366)
11. Serum starvation -> MIR126 (PMID 19996457)
12. MIR126 -| RGS16 (PMID 19996457)
13. MIR126 -> cell
14. RGS16 -> CXCL12
15. Hypoxia -> TNFalpha mRNA (PMID 23085511)
16. Ethanol -> Ethanol
17. TNFalpha mRNA -> Apoptosis

Genes and proteins (13): TNF, ERBB4, MIR126, MIR146A, MIR150, MIR143, KLF2, CXCL12, PRL, RGS16, MYB, hsa-miR-146a-5p, hsa-miR-145-5p

Metabolites: Homocysteine, Ox-LDL, Ethanol

Diagram labels: Monocyte (THP-1); Endothelial cells (HUVECs, HMEC-1, and rat aortic endothelial cells); Apoptotic body; Smooth muscle cells (HASMCs); DNA RNA; Fibroblast (NIH-3T3); Cardiomyocyte (NRVM, adult rat cardiomyocyte, HL-1); Cardiomyocyte (NRVM)
Notes on components:
- PRL: "Prolactin" originally
- MYB: "C-Myb" originally
References:
- Yu X et al. (2012) Mechanism of TNF-α autocrine effects in hypoxic cardiomyocytes: initiated by hypoxia inducible factor 1α, presented by exosomes. J Mol Cell Cardiol. PMID 23085511
- Danielson KM et al. (2014) Extracellular Vesicles in Heart Disease: Excitement for the Future ? Exosomes Microvesicles. PMID 25429310
- Gupta S et al. (2007) HSP60 trafficking in adult cardiac myocytes: role of the exosomal pathway. Am J Physiol Heart Circ Physiol. PMID 17307989
- Halkein J et al. (2013) MicroRNA-146a is a therapeutic target and biomarker for peripartum cardiomyopathy. J Clin Invest. PMID 23619365
- Zernecke A et al. (2009) Delivery of microRNA-126 by apoptotic bodies induces CXCL12-dependent vascular protection. Sci Signal. PMID 19996457
- Malik ZA et al. (2013) Cardiac myocyte exosomes: stability, HSP60, and proteomics. Am J Physiol Heart Circ Physiol. PMID 23376832
- Zhang Y et al. (2010) Secreted monocytic miR-150 enhances targeted endothelial cell migration. Mol Cell. PMID 20603081
- Hergenreider E et al. (2012) Atheroprotective communication between endothelial cells and smooth muscle cells through miRNAs. Nat Cell Biol. PMID 22327366
- Zhan R et al. (2009) Heat shock protein 70 is secreted from endothelial cells by a non-classical pathway involving exosomes. Biochem Biophys Res Commun. PMID 19555663